The Synaptic Vesicle-Associated Ca2+ Channel, Flower (Flower) Family (TC 1.A.55)

Transporter Classification Database family. Class 1: Channels/Pores; subclass 1.A: α-Type Channels. 13 transport systems.

1.A.55.1.1  Mammalian Ca2+ channel, Flower, homologue, isoform a (Yao et al., 2009).
  Example: Flower of Homo sapiens (Q9UGQ2) [Animals]
  Substrates: calcium(2+)
  Protein: CACFD1 (Q9UGQ2) - Calcium channel flower homolog - Homo sapiens (Human) - 4 TMS - Membrane / Multi-pass membrane protein
  OMIM: 613104
  PMIDs: 12975309, 14702039, 16303743, 15164053, 15489334
  Pfam: PF10233

1.A.55.1.2  Insect Ca2+ channel, Flower (194 aas; 4 putative TMSs)
  Example: Flower of Drosophila melanogaster (Q95T12) [Animals]
  Substrates: calcium(2+)
  Protein: fwe (Q95T12) - Calcium channel flower - Drosophila melanogaster (Fruit fly) - 3 TMS - Cytoplasmic vesicle / Multi-pass membrane protein
  PMIDs: 10731132, 12537572, 12537569, 19737521
  Pfam: PF10233

1.A.55.1.3  Roundworm Flower homologue (166aas)
  Example: Flower homologue of Caenorhabditis elegans (Q93533) [Animals]
  Substrates: calcium(2+)
  Protein: flwr-1 (Q93533) - Protein F20D1.1, confirmed by transcript evidence - Caenorhabditis elegans - 4 TMS - Golgi apparatus membrane / Multi-pass membrane protein
  PMIDs: 9851916
  Pfam: PF10233

1.A.55.2.2  Flower homologue of 175 aas and 3 putative TMSs
  Example: Flower homologue of Capsaspora owczarzaki [Ichthyosporea]
  Substrates: calcium(2+)
  Protein: E9CB09 - Uncharacterized protein - Capsaspora owczarzaki (strain ATCC 30864) - 3 TMS

1.A.55.2.3  Flower homologue of 193 aas
  Example: Fower homologue of Salpingoeca rosetta [Choanoflagellida]
  Substrates: calcium(2+)
  Protein: PTSG_05382 (F2UA94) - Putative uncharacterized protein - Salpingoeca rosetta (strain ATCC 50818 / BSB-021) - 3 TMS

1.A.55.3.1  Flatworm Flower homologue (195aas)
  Example: Flower homologue of Schistosoma japonicum (Q5DFV8) [Animals]
  Substrates: calcium(2+)
  Protein: Q5DFV8 - SJCHGC04708 protein - Schistosoma japonicum (Blood fluke) - 3 TMS - Membrane / Multi-pass membrane protein
  PMIDs: 16617374
  Pfam: PF10233

1.A.55.4.1  Fungal flower homologue (149aas)
  Example: Flower homologue of Aspergillus flavus (B8N1Q6) [Fungi]
  Substrates: calcium(2+)
  Protein: B8N1Q6 - Clathrin-coated vesicle protein, putative - Aspergillus flavus (strain ATCC 200026 / FGSC A1120 / NRRL 3357 / JCM 12722 / SRRC 167) - 3 TMS - Golgi apparatus membrane / Multi-pass membrane protein
  Pfam: PF10233

1.A.55.4.2  The yeast Tvp18p protein of 102 aas and 2 TMSs.
  Example: Tvp180 of Saccharomyces cerevisiae [Fungi]
  Substrates: calcium(2+)
  Protein: E7NLH4 - Tvp18p - Saccharomyces cerevisiae (strain FostersO) (Baker's yeast) - 2 TMS

1.A.55.4.3  Uncharacterized protein of 127 aas and 4 TMSs
  Example: UP of Blastocystis hominis [Stramenopiles]
  Protein: D8LWX8 - Singapore isolate B (sub-type 7) whole genome shotgun sequence assembly, scaffold_1 - Blastocystis hominis - 4 TMS

1.A.55.4.4  
  Protein: OJD19430.1

1.A.55.5.1  Uncharacterized protein of 151 aas and 3-4 putative TMSs.
  Example: UP of Ectocarpus siliculosus (Brown alga) [Stramenopiles]
  Protein: D8LKG3 - Putative uncharacterized protein - Ectocarpus siliculosus (Brown alga) - 3 TMS

1.A.55.6.1  Uncharacterized protein of 176 aas and 3 TMSs
  Example: UP of Dictyostelium fasciculatum [Slime molds]
  Protein: F4PIU2 - Putative uncharacterized protein - Dictyostelium fasciculatum (strain SH3) (Slime mold) - 3 TMS

1.A.55.6.2  Uncharacterized protein of 154 aas and 3 TMSs
  Example: UP of Dictyostelium discoideum [Slime molds]
  Protein: DDB_G0292752 (Q54CR4) - Putative uncharacterized protein - Dictyostelium discoideum (Slime mold) - 3 TMS